Subunit: PRKCQ
Organism: Homo sapiens

Complexes listed under this subunit:
- PKCtheta/Nfix: PRKCQ, NFIX [SIGNOR]
- PRKCQ x2 [PDB; PDB:4ra5, PDB:2jed, PDB:5f9e, PDB:4q9z]